Bacterial cellulose biosynthesis in Escherichia coli (strain K12)

Class: Glycan metabolism

Member: Cellulose synthase catalytic subunit [UDP-forming], gene bcsA (b3533), UniProt P37653, EC 2.4.1.12
  [(1->4)-beta-D-glucosyl](n) + UDP-alpha-D-glucose = [(1->4)-beta-D-glucosyl](n+1) + UDP + H(+) [RHEA:19929]
  Cofactors: Mg(2+)
  Regulation: Activated by bis-(3'-5') cyclic diguanylic acid (c-di-GMP).
  Location: Cell inner membrane; Multi-pass membrane protein
Member: Cyclic di-GMP-binding protein, gene bcsB (b3532), UniProt P37652
  Location: Cell inner membrane; Single-pass type I membrane protein
  Function: Binds the cellulose synthase activator, bis-(3'-5') cyclic diguanylic acid (c-di-GMP).
Member: Cellulose synthase operon protein C, gene bcsC (b3530), UniProt P37650
  Function: Required for maximal bacterial cellulose synthesis.
Member: Endoglucanase, gene bcsZ (b3531), UniProt P37651, EC 3.2.1.4
  Endohydrolysis of (1->4)-beta-D-glucosidic linkages in cellulose, lichenin and cereal beta-D-glucans.
  Location: Secreted
Member: Probable diguanylate cyclase DgcQ, gene dgcQ (b1956), UniProt P76330, EC 2.7.7.65
  2 GTP = 3',3'-c-di-GMP + 2 diphosphate [RHEA:24898]
  Cofactors: Mg(2+)
  Location: Cell inner membrane; Multi-pass membrane protein
  Evidence for the pathway: curator inference
